MNXR112045: R08501

Reaction: beta-Skytanthine = (2E)-geraniol
Not balanced or not checked.
Compounds:
- beta-Skytanthine (MNXM10817; chebi:10445), C11H21N, charge 0, SMILES C[C@@H]1CN(C)C[C@@H]2[C@@H]1CC[C@@H]2C
- (2E)-geraniol (MNXM740315; chebi:17447), C10H18O, charge 0, SMILES CC(C)=CCC/C(C)=C/CO

The same reaction in each source database:
- KEGG R08501: Geraniol <=> beta-Skytanthine
- ModelSEED rxn12144 (R08501): Geraniol = beta-Skytanthine
